MNXR155356: Carnitine 3 dehydrogenase

Reaction: 3 dehydrocarnitine + NADH = (R)-carnitine + NAD(+)
Not balanced or not checked.

The same reaction in each source database:
- BiGG CRNDH (Carnitine 3 dehydrogenase): H+ + Nicotinamide adenine dinucleotide - reduced + 3 dehydrocarnitine = L-Carnitine + Nicotinamide adenine dinucleotide
